ABCC6: innate immunity interactions
Curated in InnateDB. Organism: Homo sapiens.

- ABCC6 interacts with CEBPB (physical association; ABCC6 dna). chromatin immunoprecipitation assay, hepatocyte, hepatoma cell line, PMID 22763786